MNXR165685: reaction in the MetaNetX namespace

Reaction: 2 Fe(II)-[cytochrome c] (MNXM1090057) + L-ascorbate (MNXM727871) = 2 Fe(III)-[cytochrome c] (MNXM1090881) + L-galactono-1,4-lactone (MNXM1105119)
Not balanced or not checked.
Compounds:
- Fe(II)-[cytochrome c] (MNXM1090057; rheaG:10350)
- L-ascorbate (MNXM727871; chebi:38290), C6H7O6, charge -1, SMILES O=C1O[C@H]([C@@H](O)CO)C([O-])=C1O
- Fe(III)-[cytochrome c] (MNXM1090881; rheaG:14399)
- L-galactono-1,4-lactone (MNXM1105119; chebi:17464), C6H10O6, charge 0, SMILES O=C1O[C@H]([C@@H](O)CO)[C@@H](O)[C@@H]1O

The same reaction in each source database:
- Rhea 14757: L-galactono-1,4-lactone + 2 Fe(III)-[cytochrome c] = L-ascorbate + 2 Fe(II)-[cytochrome c] + 3 H(+)
